A KEGG ortholog group

## Pathways
Lysosome (map04142)

## Diseases
Cystinosis (H00275)

## Functional classification
KEGG Orthology (KO) > Brite Hierarchies > Protein families: signaling and cellular processes > Exosome
Exosome > Exosomal proteins > Exosomal proteins of other body fluids (saliva and urine)

The ortholog described above: cystinosin
KEGG ortholog K12386
Symbol: CTNS

## Genes in model organisms
Homo sapiens (human): CTNS
Mus musculus (house mouse): Ctns
Drosophila melanogaster (fruit fly): Ctns
Caenorhabditis elegans (nematode): ctns-1
Saccharomyces cerevisiae (budding yeast): ERS1
Arabidopsis thaliana (thale cress): AT5G40670
Rattus norvegicus (rat): Ctns
Danio rerio (zebrafish): ctns
Oryza sativa japonica (Japanese rice): 4351977

## References
Yu X et al. Phagocytic receptor CED-1 initiates a signaling pathway for degrading engulfed apoptotic cells. PLoS Biol 6:e61 (2008) doi:10.1371/journal.pbio.0060061
Town M et al. A novel gene encoding an integral membrane protein is mutated in nephropathic cystinosis. Nat Genet 18:319-24 (1998) PMID:9537412
